# Beta-glucuronidase (GUSB, UniProt P08236)

Organism: Homo sapiens
EC: 3.2.1.31

## Function
Plays an important role in the degradation of dermatan and keratan sulfates.

## Reactions catalysed
Glucuronide + Water => D-Glucuronic acid + Ethanol
Glucoronide + Water => D-Glucuronic acid + Ethanol
Bilirubin diglucuronide + Water => Urobilinogen + Alcohol
Isovalerylglucuronide + Water => D-Glucuronic acid + Alcohol
SN-38 Glucuronide + Water => SN-38 + D-Glucuronic acid

## Reactions it takes part in
Losartan + Uridine diphosphate glucuronic acid => Beta-glucuronidase + Hydrogen Ion + Uridine 5'-diphosphate; catalysed by UDP-glucuronosyltransferase 2B7, UDP-glucuronosyltransferase 1-1